Relations of Homo sapiens GRM6 in Comparative Toxicogenomics Database, through Pathway Commons

GRM6 is affected by 2-palmitoylglycerol [PMID 37199045]; Arsenic [PMID 25304211]; amphotericin B [PMID 28534445]; arsenite(3-) [PMID 23974009]; hydrogen peroxide [PMID 18951874]; theophylline [PMID 18951874].